One subsystem of Zymomonas mobilis ZM4 (BioModels BIOMD0000001088), a genome-scale metabolic model of Zymomonas mobilis: 14 reactions and 8 genes.
The model assigns no subsystems; reactions are grouped by the KEGG pathway of their KEGG reaction, so a group may be only a fragment of its pathway.

reaction | equation | compartment | EC | gene rule | PMID
L-aspartate oxidase | Oxygen; + L-Aspartate; L-Aspartic acid; 2-Aminosuccinic acid; L-Asp -> Hydrogen peroxide; H2O2; Oxydol + H+;Hydron + Iminoaspartate; Iminoaspartic acid; Iminosuccinate | cytoplasm | 1.4.3.16 | Q5NR86 [ZMO0144] | -
nicotinate-nucleotide adenylyltransferase | ATP; Adenosine 5'-triphosphate + H+;Hydron + Nicotinate D-ribonucleotide; beta-Nicotinate D-ribonucleotide; Nicotinate ribonucleotide; Nicotinic acid ribonucleotide <-> Diphosphate; Diphosphoric acid; Pyrophosphate; Pyrophosphoric acid; PPi + Deamino-NAD+; Deamido-NAD+; Deamido-NAD | cytoplasm | 2.7.7.1, 2.7.7.18 | Q5NLX4 [ZMO1662] | -
nicotinate-nucleotide adenylyltransferase | ATP; Adenosine 5'-triphosphate + H+;Hydron + Nicotinamide D-ribonucleotide; NMN; Nicotinamide mononucleotide; Nicotinamide ribonucleotide; Nicotinamide nucleotide; beta-Nicotinamide D-ribonucleotide;beta-Nicotinamide ribonucleotide; beta-Nicotinamide mononucleotide <-> NAD+; NAD; Nicotinamide adenine dinucleotide; DPN; Diphosphopyridine nucleotide; Nadide; beta-NAD+ + Diphosphate; Diphosphoric acid; Pyrophosphate; Pyrophosphoric acid; PPi | cytoplasm | 2.7.7.18, 2.7.7.1 | Q5NLX4 [ZMO1662] | -
NAD(P)+ transhydrogenase | NAD+; NAD; Nicotinamide adenine dinucleotide; DPN; Diphosphopyridine nucleotide; Nadide; beta-NAD+ + NADPH; TPNH; Reduced nicotinamide adenine dinucleotide phosphate <-> NADH; DPNH; Reduced nicotinamide adenine dinucleotide + NADP+; NADP; Nicotinamide adenine dinucleotide phosphate; beta-Nicotinamide adenine dinucleotide phosphate; TPN; Triphosphopyridine nucleotide; beta-NADP+ | cytoplasm | 1.6.1.1 | - | -
NAD+ kinase | ATP; Adenosine 5'-triphosphate + NAD+; NAD; Nicotinamide adenine dinucleotide; DPN; Diphosphopyridine nucleotide; Nadide; beta-NAD+ -> NADP+; NADP; Nicotinamide adenine dinucleotide phosphate; beta-Nicotinamide adenine dinucleotide phosphate; TPN; Triphosphopyridine nucleotide; beta-NADP+ + ADP; Adenosine 5'-diphosphate + H+;Hydron | cytoplasm | 2.7.1.23 | Q5NMV7 [ZMO1329] | -
nicotinic acid mononucleotide pyrophosphorylase | ADP; Adenosine 5'-diphosphate + Orthophosphate; Phosphate; Phosphoric acid; Orthophosphoric acid + Diphosphate; Diphosphoric acid; Pyrophosphate; Pyrophosphoric acid; PPi + Nicotinate D-ribonucleotide; beta-Nicotinate D-ribonucleotide; Nicotinate ribonucleotide; Nicotinic acid ribonucleotide -> H2O;Water + ATP; Adenosine 5'-triphosphate + 5-Phospho-alpha-D-ribose 1-diphosphate; 5-Phosphoribosyl diphosphate; 5-Phosphoribosyl 1-pyrophosphate; PRPP + Nicotinate; Nicotinic acid; Niacin; 3-Pyridinecarboxylic acid | cytoplasm | 6.3.4.21 | - | -
5'-nucleotidase | H2O;Water + Nicotinamide D-ribonucleotide; NMN; Nicotinamide mononucleotide; Nicotinamide ribonucleotide; Nicotinamide nucleotide; beta-Nicotinamide D-ribonucleotide;beta-Nicotinamide ribonucleotide; beta-Nicotinamide mononucleotide -> Orthophosphate; Phosphate; Phosphoric acid; Orthophosphoric acid + Nicotinamide-beta-riboside; N-Ribosylnicotinamide; 1-(beta-D-Ribofuranosyl)nicotinamide | cytoplasm | 3.1.3.5 | Q5NNV1 [ZMO0985] | -
purine-nucleoside phosphorylase | Orthophosphate; Phosphate; Phosphoric acid; Orthophosphoric acid + Nicotinamide-beta-riboside; N-Ribosylnicotinamide; 1-(beta-D-Ribofuranosyl)nicotinamide <-> Nicotinamide; Nicotinic acid amide; Niacinamide; Vitamin PP + alpha-D-Ribose 1-phosphate; Ribose 1-phosphate; D-Ribose 1-phosphate | cytoplasm | 2.4.2.1 | - | -
purine-nucleoside phosphorylase | Orthophosphate; Phosphate; Phosphoric acid; Orthophosphoric acid + Nicotinate D-ribonucleoside; beta-D-Ribosylnicotinate <-> Nicotinate; Nicotinic acid; Niacin; 3-Pyridinecarboxylic acid + alpha-D-Ribose 1-phosphate; Ribose 1-phosphate; D-Ribose 1-phosphate | cytoplasm | 2.4.2.1 | - | -
5'-nucleotidase | H2O;Water + Nicotinate D-ribonucleotide; beta-Nicotinate D-ribonucleotide; Nicotinate ribonucleotide; Nicotinic acid ribonucleotide -> Orthophosphate; Phosphate; Phosphoric acid; Orthophosphoric acid + Nicotinate D-ribonucleoside; beta-D-Ribosylnicotinate | cytoplasm | 3.1.3.5 | Q5NNV1 [ZMO0985] | -
nicotinamide-nucleotide amidase | H2O;Water + Nicotinamide D-ribonucleotide; NMN; Nicotinamide mononucleotide; Nicotinamide ribonucleotide; Nicotinamide nucleotide; beta-Nicotinamide D-ribonucleotide;beta-Nicotinamide ribonucleotide; beta-Nicotinamide mononucleotide -> Ammonia; NH3 + Nicotinate D-ribonucleotide; beta-Nicotinate D-ribonucleotide; Nicotinate ribonucleotide; Nicotinic acid ribonucleotide | cytoplasm | 3.5.1.42 | Q5NNF6 [ZMO1130] | -
NAD+ synthase | ATP; Adenosine 5'-triphosphate + Ammonia; NH3 + Deamino-NAD+; Deamido-NAD+; Deamido-NAD -> NAD+; NAD; Nicotinamide adenine dinucleotide; DPN; Diphosphopyridine nucleotide; Nadide; beta-NAD+ + Diphosphate; Diphosphoric acid; Pyrophosphate; Pyrophosphoric acid; PPi + AMP; Adenosine 5'-monophosphate; Adenylic acid; Adenylate; 5'-AMP; 5'-Adenylic acid; 5'-Adenosine monophosphate; Adenosine 5'-phosphate + H+;Hydron | cytoplasm | 6.3.1.5 | Q5NP37 [ZMO0899] | -
nicotinate-nucleotide pyrophosphorylase(carboxylating) | 2 H+;Hydron + 5-Phospho-alpha-D-ribose 1-diphosphate; 5-Phosphoribosyl diphosphate; 5-Phosphoribosyl 1-pyrophosphate; PRPP + Quinolinate; Pyridine-2,3-dicarboxylate; Quinolinic acid; 2,3-Pyridinedicarboxylic acid -> CO2; Carbon dioxide + Diphosphate; Diphosphoric acid; Pyrophosphate; Pyrophosphoric acid; PPi + Nicotinate D-ribonucleotide; beta-Nicotinate D-ribonucleotide; Nicotinate ribonucleotide; Nicotinic acid ribonucleotide | cytoplasm | 2.4.2.19 | Q5NLB6 [ZMO1870] | -
quinolinate synthase | Glycerone phosphate; Dihydroxyacetone phosphate; 3-Hydroxy-2-oxopropyl phosphate + Iminoaspartate; Iminoaspartic acid; Iminosuccinate -> 2 H2O;Water + Orthophosphate; Phosphate; Phosphoric acid; Orthophosphoric acid + Quinolinate; Pyridine-2,3-dicarboxylate; Quinolinic acid; 2,3-Pyridinedicarboxylic acid | cytoplasm | 2.5.1.72 | Q5NLB5 [ZMO1871] | -

Subsystem: Nicotinate and nicotinamide metabolism